Identification of albiflorin metabolites
Gut-brain axis metabolic pathway regulates antidepressant efficacy of albiflorin. Zhen-Xiong Zhao, et al. Theranostics. 2018;8(21):5945-5959. PMC6299426, F1

Identification of albiflorin metabolites. Five metabolites of albiflorin (Alb) were identified in mice. M1, M2, M3, and M4 were only detected in the feces of mice. Benzoic acid (BA) was detected in plasma, feces and brain.
